Curated lipid reactions of one Saccharomyces cerevisiae S288c enzyme (SwissLipids):

- 1,2-diacyl-sn-glycero-3-phosphate + H2O => phosphate + 1,2-diacyl-sn-glycerol [RHEA:27430]
- H2O + 1,2-diacyl-sn-glycerol 3-diphosphate => phosphate + H+ + 1,2-diacyl-sn-glycero-3-phosphate [RHEA:27450]
- 1-acyl-sn-glycero-3-phosphate + H2O => 1-acyl-sn-glycerol + phosphate [RHEA:33156]

Together, these records describe LPP1 (Lipid phosphate phosphatase 1, Q04396), Saccharomyces cerevisiae S288c.